Amoxicillin
Mus musculus, Comparative Toxicogenomics Database, MeSH D000658

Amoxicillin results in decreased expression of mRNA:
- Cyp11a1, Cyp17a1, Gfra1, Mki67, Nr5a1, Pcna, Star, Zbtb16 (PMID 36529298)

Amoxicillin results in decreased expression of protein:
- Mki67, Pcna, Star, Zbtb16 (PMID 36529298)

Amoxicillin results in decreased phosphorylation of protein:
- Akt1, Mapk1, Mapk3 (PMID 36529298)

Amoxicillin results in increased expression of mRNA:
- Amh, Casp3 (PMID 36529298)

Amoxicillin results in increased expression of protein:
- Casp3 (PMID 36529298)

Amoxicillin results in decreased activity of protein:
- Gsr (PMID 32196862)

Effects on cell and tissue processes:
- Amoxicillin results in increased apoptotic process, in Corpus Striatum, Neurons (PMID 15731293)
- BAX affects the reaction [Amoxicillin results in increased apoptotic process], in Corpus Striatum, Neurons (PMID 15731293)
- Amoxicillin results in decreased germ cell proliferation, in Fetus, Spermatozoa (PMID 36529298)
- Amoxicillin results in decreased Leydig cell proliferation, in Fetus, Leydig Cells (PMID 36529298)
- Amoxicillin affects male gonad development, in Fetus, Seminiferous Tubules (PMID 36529298)
- Amoxicillin affects testosterone biosynthetic process, in Fetus, Blood (PMID 36529298)
- [Amoxicillin affects testosterone biosynthetic process] which results in decreased abundance of Testosterone, in Fetus, Blood (PMID 36529298)
